PpGpp biosynthesis in Vibrio atlanticus (strain LGP32) (Vibrio splendidus (strain Mel32))

Class: Purine metabolism

Sub-pathway: ppGpp from GTP
Step 2 of 2: Guanosine-5'-triphosphate,3'-diphosphate pyrophosphatase, gene gppA (VS_3074), UniProt B7VMF0, EC 3.6.1.40
  guanosine 3'-diphosphate 5'-triphosphate + H2O = guanosine 3',5'-bis(diphosphate) + phosphate + H(+) [RHEA:13073]
  Evidence for the pathway: by sequence model
